compound 19a [PMID: 21855335]
Type: synthetic organic

Targets:
1. LCK proto-oncogene, Src family tyrosine kinase [LCK] (inhibitor, inhibition; pIC50 6.7; human; PMID 21855335)
2. protein tyrosine kinase 6 [PTK6] (inhibitor, inhibition; pIC50 8.7; human; PMID 21855335)